Metabolic cross-talk between the purine and nicotinate utilization pathways
A eukaryotic nicotinate-inducible gene cluster: convergent evolution in fungi and bacteria. Judit Ámon, et al. Open Biol. 2017 Dec;7(12):170199. PMC5746545, F1

Metabolic cross-talk between the purine and nicotinate utilization pathways. PHI is a conventional XDH able to catalyse the conversion of hypoxanthine to xanthine and xanthine to uric acid. XanA is an α-ketoglutarate-dependent xanthine dioxygenase, accepting xanthine but not hypoxanthine as a substrate. From there uric acid is converted into ammonium () by the well-established purine utilization pathway ([] for review). PHII is an unconventional MOCO carrying enzyme hydroxylating hypoxanthine to xanthine and nicotinic acid to presumably 6-OH nicotinic acid. As this latter compound is a nitrogen source, it is presumably converted into ammonium, which is indicated by a dashed blue connector. Note that unlike PHI, PHII cannot use xanthine as a substrate. In black: steps induced by uric acid, under the control of the UaY transcription factor. In blue: steps actually (hxnS, PHII) or presumably induced by nicotinic acid, 6-OH nicotinic acid or a further metabolite in the nicotinate utilization pathway and under the control of the HxnR/AplA transcription factor(s). Full references are given in the text.

Candidate Homo sapiens genes, from OCR of the figure and alias matching: GRHPR
